Organism: Saccharomyces cerevisiae S288C
Source: YeastPathways SGD 22.5

Reactions in order:
1. reaction without a stored equation
2. propanoyl-CoA + formate <=> coenzyme A + 2-oxobutanoate (EC 2.3.1.54)
3. propanoyl-CoA + phosphate => propanoyl phosphate + coenzyme A (EC 2.3.1.222)
4. propanoyl phosphate + ADP <=> propanoate + ATP (EC 2.7.2.7, 2.7.2.1, 2.7.2.15, 2.7.2.14)
5. L-threonine + NAD+ => L-2-amino-3-oxobutanoate + NADH + H+ (EC 1.1.1.103)
   no enzyme is linked to this step in the database
6. L-2-amino-3-oxobutanoate + H+ => aminoacetone + CO2 (spontaneous)
7. aminoacetone + H2O + oxygen => methylglyoxal + ammonium + hydrogen peroxide (EC 1.4.3.21)
8. H+ + aminoacetone + NADH => (R)-1-aminopropan-2-ol + NAD+ (EC 1.1.1.75)
   follows step 6
9. L-2-amino-3-oxobutanoate + coenzyme A <=> glycine + acetyl-CoA (EC 2.3.1.29)
   follows step 5
10. 2-oxobutanoate + succinate + ammonium + H+ => O-succinyl-L-homoserine + H2O (EC 4.3.1)
   no enzyme is linked to this step in the database
   follows step 1
11. ammonium + 2-oxobutanoate + L-cysteine => L-cystathionine + H2O (EC 4.4.1.1)
   follows step 1
12. ammonium + 2-oxobutanoate => L-homoserine (EC 4.4.1.1)
   enzyme: cystathionine gamma-lyase, encoded by CYS3 (YAL012W)
   follows step 1

Genes (2): CYS3, CHA1

This is the pathway threonine degradation

Identifier: THREOCAT2-PWY
Synonyms: thrcat
Pathway class: L-threonine Degradation
References: PMID 1628804, 2841185, 3289762, 8132653, 3086094, 3117785

Summary:
Threonine degradation can occur via several routes in the budding yeast S. cerevisiae. In the first route, threonine is deaminated to produce ammonia and -ketobutyrate. This reaction is catalyzed by the so-called ""catabolic threonine (and serine) deaminase Cha1p or the biosynthetic threonine deaminase Ilv1p. Cha1p enables S. cerevisiae to produce ammonia from the catabolism of serine or threonine, consequently enabling the use of either amino acid as a sole source of nitrogen. In contrast, Ilv1p is thought to serve a mainly biosynthetic role by degrading threonine to -ketobutyrate, the initial substrate for isoleucine biosynthesis. CHA1 is transcriptionally induced by serine and threonine, whereas ILV1 is regulated by general control of amino acid biosynthesis. 

The second route of threonine degradation occurs via threonine aldolase, encoded by GLY1 in S. cerevisiae. Threonine aldolase directly cleaves threonine to form glycine and acetaldehyde. Disruption of GLY1 leads to strongly reduced growth in minimal media lacking glycine, suggesting that threonine catabolism via threonine aldolase is the major source of glycine in S. cerevisiae.

The third, putative route of threonine degradation in S. cerevisiae is the NAD-dependent oxidation of threonine to 2-amino-3-oxobutanoate. In many organisms, this reaction is catalyzed by threonine dehydrogenase (TDH). The existence of this enzyme in S. cerevisiae is uncertain, however low levels of TDH activity have been reported in one study (see Murata et al., 1986). S. cerevisiae also lacks 2-amino-3-ketobutyrate CoA ligase (KBL), the enzyme responsible for converting the product of TDH (2-amino-3-oxobutanoate) to glycine. Because 2-amino-3-oxobutanoate is unstable, the fate of this product in S. cerevisiae is presumed to be spontaneous decarboxylation to aminoacetate.

References: [PMID 2841185][PMID 3289762][PMID 8132653][PMID 3086094][PMID 3117785]
